# Salonitenolide
KEGG compound C09542

Properties
  Formula: C15H20O4
  Exact mass: 264.1362
  Mol weight: 264.32

Classification
  Phytochemical compounds > Terpenoids > Sesquiterpenoids (C15) > Germacrenes

Cross-references
  CAS: 26931-94-2
  PubChem: 11733
  ChEBI: 9013
  KNApSAcK: C00003362
  NIKKAJI: J17.322C
